Pathway figure: Heat stress often leads to the formation of reactive oxygen species (ROS), such as superoxide radicals (O2-) and hydrogen peroxide (H2O2)
Paper: Appraisal of the Role of Gaseous Signaling Molecules in Thermo-Tolerance Mechanisms in Plants. Harsha Gautam, et al. Plants (Basel). 2024 Mar;13(6). PMC10975175, F4
Automatic matches of the figure's words to Homo sapiens gene names (unchecked): MTG1, PRKG1, HSR, HSP90B2P, CAT, CRAT, GLYAT, SOD1, SOD2, SOD3, APEX1, GPX1, GPX2, GPX3, GPX4, GPX5, GPX6, GPX7, GPX8, NR5A1, PPOX, PRODH

Caption: (A) Heat stress often leads to the formation of reactive oxygen species (ROS), such as superoxide radicals (O2-) and hydrogen peroxide (H2O2). In order to counteract the detrimental effects of ROS, plants activate heme oxygenase (HO), an enzyme responsible for converting heme to carbon monoxide (CO) as a byproduct. CO can then activate guanylate cyclase (GC), which triggers the production of cGMP. cGMP acts as a secondary messenger in various signaling pathways, including the stomatal signaling pathway. It activates the PKG (Protein Kinase-G) in guard cells, which are involved in phosphorylating different target proteins, including ion transporters and channels. Additionally, CO regulates the expression of heat shock proteins (HSPs), which play a crucial role in safeguarding proteins from denaturation and aggregation during stressful conditions. Furthermore, CO induces the production of both enzymatic (SOD/CAT) and non-enzymatic antioxidants to scavenge ROS production, thereby inhibiting oxidative stress. (B) A straightforward model is presented in this illustration to demonstrate the role of CH4 in a stressful environment. Methane penetrates the plant cell through stomata and is transformed into methanol by the enzymatic activity of MMO (Methane monooxygenase). Methanol is a toxic substance, but it also acts as a signaling molecule that can stimulate the production of HSPs. Methanol binds to a receptor protein on the surface of the (ER) and triggers a signaling cascade that results in the increased production of HSPs and the activation of antioxidant and oxidative enzymes. These enzymes are then transported to various parts of the cell, where they help to safeguard the cell from ROS damage
